Fe(III)-[cytochrome cL] (cpd42395) in ModelSEED biochemistry

Consumed in:
- 1-Alcohol + 2 Fe(III)-[cytochrome cL] <=> 2 H+ + an_aldehyde + 2 Fe(II)-[cytochrome cL] (rxn53059)
- Methanol + 2 Fe(III)-[cytochrome cL] <=> Formaldehyde + 2 H+ + 2 Fe(II)-[cytochrome cL] (rxn53060)
- H2O + Methanol + 4 Fe(III)-[cytochrome cL] <=> Formate + 5 H+ + 4 Fe(II)-[cytochrome cL] (rxn54064)